# Fiersviridae coat protein
KEGG ortholog K27016
